diisononyl phthalate (part 3 of 8)
Mus musculus, Comparative Toxicogenomics Database, MeSH C012125

- [diethyl phthalate co-treated with Diethylhexyl Phthalate co-treated with diisononyl phthalate co-treated with Dibutyl Phthalate co-treated with diisobutyl phthalate co-treated with butylbenzyl phthalate] affects the expression of DGKB mRNA (PMID 39150890)
- [diethyl phthalate co-treated with Diethylhexyl Phthalate co-treated with diisononyl phthalate co-treated with Dibutyl Phthalate co-treated with diisobutyl phthalate co-treated with butylbenzyl phthalate] affects the expression of DGLUCY mRNA (PMID 39150890)
- [diethyl phthalate co-treated with Diethylhexyl Phthalate co-treated with diisononyl phthalate co-treated with Dibutyl Phthalate co-treated with diisobutyl phthalate co-treated with butylbenzyl phthalate] affects the expression of DHRS3 mRNA (PMID 39150890)
- [diethyl phthalate co-treated with Diethylhexyl Phthalate co-treated with diisononyl phthalate co-treated with Dibutyl Phthalate co-treated with diisobutyl phthalate co-treated with butylbenzyl phthalate] affects the expression of DKK2 mRNA (PMID 39150890)
- [diethyl phthalate co-treated with Diethylhexyl Phthalate co-treated with diisononyl phthalate co-treated with Dibutyl Phthalate co-treated with diisobutyl phthalate co-treated with butylbenzyl phthalate] affects the expression of DNER mRNA (PMID 39150890)
- [diethyl phthalate co-treated with Diethylhexyl Phthalate co-treated with diisononyl phthalate co-treated with Dibutyl Phthalate co-treated with diisobutyl phthalate co-treated with butylbenzyl phthalate] affects the expression of DPYSL3 mRNA (PMID 39150890)
- [diethyl phthalate co-treated with Diethylhexyl Phthalate co-treated with diisononyl phthalate co-treated with Dibutyl Phthalate co-treated with diisobutyl phthalate co-treated with butylbenzyl phthalate] affects the expression of DRD4 mRNA (PMID 39150890)
- [diethyl phthalate co-treated with Diethylhexyl Phthalate co-treated with diisononyl phthalate co-treated with Dibutyl Phthalate co-treated with diisobutyl phthalate co-treated with butylbenzyl phthalate] affects the expression of DUSP4 mRNA (PMID 39150890)
- [diethyl phthalate co-treated with Diethylhexyl Phthalate co-treated with diisononyl phthalate co-treated with Dibutyl Phthalate co-treated with diisobutyl phthalate co-treated with butylbenzyl phthalate] affects the expression of EGR1 mRNA (PMID 39150890)
- [diethyl phthalate co-treated with Diethylhexyl Phthalate co-treated with diisononyl phthalate co-treated with Dibutyl Phthalate co-treated with diisobutyl phthalate co-treated with butylbenzyl phthalate] affects the expression of ELAVL2 mRNA (PMID 39150890)
- [diethyl phthalate co-treated with Diethylhexyl Phthalate co-treated with diisononyl phthalate co-treated with Dibutyl Phthalate co-treated with diisobutyl phthalate co-treated with butylbenzyl phthalate] affects the expression of EMB mRNA (PMID 39150890)
- [diethyl phthalate co-treated with Diethylhexyl Phthalate co-treated with diisononyl phthalate co-treated with Dibutyl Phthalate co-treated with diisobutyl phthalate co-treated with butylbenzyl phthalate] affects the expression of EMP2 mRNA (PMID 39150890)
- [diethyl phthalate co-treated with Diethylhexyl Phthalate co-treated with diisononyl phthalate co-treated with Dibutyl Phthalate co-treated with diisobutyl phthalate co-treated with butylbenzyl phthalate] affects the expression of ENC1 mRNA (PMID 39150890)
- [diethyl phthalate co-treated with Diethylhexyl Phthalate co-treated with diisononyl phthalate co-treated with Dibutyl Phthalate co-treated with diisobutyl phthalate co-treated with butylbenzyl phthalate] results in increased expression of EPAS1 mRNA (PMID 40323316)
- [diethyl phthalate co-treated with Diethylhexyl Phthalate co-treated with diisononyl phthalate co-treated with Dibutyl Phthalate co-treated with diisobutyl phthalate co-treated with butylbenzyl phthalate] affects the expression of EPHA4 mRNA (PMID 39150890)
- [diethyl phthalate co-treated with Diethylhexyl Phthalate co-treated with diisononyl phthalate co-treated with Dibutyl Phthalate co-treated with diisobutyl phthalate co-treated with butylbenzyl phthalate] affects the expression of ERMP1 mRNA (PMID 39150890)
- [bisphenol A co-treated with Diethylhexyl Phthalate co-treated with diethyl phthalate co-treated with diisononyl phthalate co-treated with di-n-octyl phthalate co-treated with Dibutyl Phthalate co-treated with butylbenzyl phthalate co-treated with diisodecyl phthalate] results in increased expression of ERN1 mRNA (PMID 37364641)
- [bisphenol A co-treated with Diethylhexyl Phthalate co-treated with diethyl phthalate co-treated with diisononyl phthalate co-treated with di-n-octyl phthalate co-treated with Dibutyl Phthalate co-treated with butylbenzyl phthalate co-treated with diisodecyl phthalate] results in increased expression of ERN1 protein (PMID 37364641)
- [diethyl phthalate co-treated with Diethylhexyl Phthalate co-treated with diisononyl phthalate co-treated with Dibutyl Phthalate co-treated with diisobutyl phthalate co-treated with butylbenzyl phthalate] affects the expression of ERRFI1 mRNA (PMID 39150890)
- [bisphenol A co-treated with Diethylhexyl Phthalate co-treated with Dibutyl Phthalate co-treated with butylbenzyl phthalate co-treated with diethyl phthalate co-treated with di-n-octyl phthalate co-treated with diisodecyl phthalate co-treated with diisononyl phthalate] results in increased expression of ESR1 protein (PMID 35739755)
- [bisphenol A co-treated with Diethylhexyl Phthalate co-treated with diethyl phthalate co-treated with diisononyl phthalate co-treated with di-n-octyl phthalate co-treated with Dibutyl Phthalate co-treated with butylbenzyl phthalate co-treated with diisodecyl phthalate] results in increased expression of ESR1 protein (PMID 37364641)
- [diethyl phthalate co-treated with Diethylhexyl Phthalate co-treated with Dibutyl Phthalate co-treated with diisononyl phthalate co-treated with diisobutyl phthalate co-treated with butylbenzyl phthalate] results in decreased expression of ESR1 mRNA (PMID 28013214)
- [bisphenol A co-treated with Diethylhexyl Phthalate co-treated with Dibutyl Phthalate co-treated with butylbenzyl phthalate co-treated with diethyl phthalate co-treated with di-n-octyl phthalate co-treated with diisodecyl phthalate co-treated with diisononyl phthalate] results in increased expression of ESR2 protein (PMID 35739755)
- [bisphenol A co-treated with Diethylhexyl Phthalate co-treated with diethyl phthalate co-treated with diisononyl phthalate co-treated with di-n-octyl phthalate co-treated with Dibutyl Phthalate co-treated with butylbenzyl phthalate co-treated with diisodecyl phthalate] results in increased expression of ESR2 protein (PMID 37364641)
- [diethyl phthalate co-treated with Diethylhexyl Phthalate co-treated with diisononyl phthalate co-treated with Dibutyl Phthalate co-treated with diisobutyl phthalate co-treated with butylbenzyl phthalate] affects the expression of ESYT1 mRNA (PMID 39150890)
- [diethyl phthalate co-treated with Diethylhexyl Phthalate co-treated with diisononyl phthalate co-treated with Dibutyl Phthalate co-treated with diisobutyl phthalate co-treated with butylbenzyl phthalate] affects the expression of ETFDH mRNA (PMID 39150890)
- [diethyl phthalate co-treated with Diethylhexyl Phthalate co-treated with diisononyl phthalate co-treated with Dibutyl Phthalate co-treated with diisobutyl phthalate co-treated with butylbenzyl phthalate] affects the expression of ETV5 mRNA (PMID 39150890)
- [diethyl phthalate co-treated with Diethylhexyl Phthalate co-treated with diisononyl phthalate co-treated with Dibutyl Phthalate co-treated with diisobutyl phthalate co-treated with butylbenzyl phthalate] affects the expression of EVA1A mRNA (PMID 39150890)
- [diethyl phthalate co-treated with Diethylhexyl Phthalate co-treated with diisononyl phthalate co-treated with Dibutyl Phthalate co-treated with diisobutyl phthalate co-treated with butylbenzyl phthalate] affects the expression of EYA2 mRNA (PMID 39150890)
- 2-chloro-5-nitrobenzanilide inhibits the reaction [diisononyl phthalate results in increased expression of FABP4 mRNA] (PMID 31546122)
- [diethyl phthalate co-treated with Diethylhexyl Phthalate co-treated with diisononyl phthalate co-treated with Dibutyl Phthalate co-treated with diisobutyl phthalate co-treated with butylbenzyl phthalate] affects the expression of FAH mRNA (PMID 39150890)
- [diethyl phthalate co-treated with Diethylhexyl Phthalate co-treated with diisononyl phthalate co-treated with Dibutyl Phthalate co-treated with diisobutyl phthalate co-treated with butylbenzyl phthalate] affects the expression of FAM219A mRNA (PMID 39150890)
- [diethyl phthalate co-treated with Diethylhexyl Phthalate co-treated with diisononyl phthalate co-treated with Dibutyl Phthalate co-treated with diisobutyl phthalate co-treated with butylbenzyl phthalate] affects the expression of FAM222A mRNA (PMID 39150890)
- [diethyl phthalate co-treated with Diethylhexyl Phthalate co-treated with diisononyl phthalate co-treated with Dibutyl Phthalate co-treated with diisobutyl phthalate co-treated with butylbenzyl phthalate] affects the expression of FAR1 mRNA (PMID 39150890)
- [diethyl phthalate co-treated with Dibutyl Phthalate co-treated with diisobutyl phthalate co-treated with Diethylhexyl Phthalate co-treated with butylbenzyl phthalate co-treated with diisononyl phthalate] results in decreased expression of FAS mRNA (PMID 39947446)
- [bisphenol A co-treated with Diethylhexyl Phthalate co-treated with Dibutyl Phthalate co-treated with butylbenzyl phthalate co-treated with diethyl phthalate co-treated with di-n-octyl phthalate co-treated with diisodecyl phthalate co-treated with diisononyl phthalate] results in increased expression of FASN mRNA (PMID 35739755)
- [diisononyl phthalate co-treated with Diethylhexyl Phthalate] results in increased methylation of FASN gene (PMID 33391822)
- [diethyl phthalate co-treated with Diethylhexyl Phthalate co-treated with diisononyl phthalate co-treated with Dibutyl Phthalate co-treated with diisobutyl phthalate co-treated with butylbenzyl phthalate] affects the expression of FBXL7 mRNA (PMID 39150890)
- [diethyl phthalate co-treated with Diethylhexyl Phthalate co-treated with diisononyl phthalate co-treated with Dibutyl Phthalate co-treated with diisobutyl phthalate co-treated with butylbenzyl phthalate] affects the expression of FCGR3 mRNA (PMID 39150890)
- [diethyl phthalate co-treated with Diethylhexyl Phthalate co-treated with diisononyl phthalate co-treated with Dibutyl Phthalate co-treated with diisobutyl phthalate co-treated with butylbenzyl phthalate] affects the expression of FGF11 mRNA (PMID 39150890)
- [diethyl phthalate co-treated with Dibutyl Phthalate co-treated with diisobutyl phthalate co-treated with Diethylhexyl Phthalate co-treated with butylbenzyl phthalate co-treated with diisononyl phthalate] results in increased expression of FGF2 mRNA (PMID 37021957)
- [diethyl phthalate co-treated with Diethylhexyl Phthalate co-treated with diisononyl phthalate co-treated with Dibutyl Phthalate co-treated with diisobutyl phthalate co-treated with butylbenzyl phthalate] affects the expression of FGF5 mRNA (PMID 39150890)
- [diethyl phthalate co-treated with Diethylhexyl Phthalate co-treated with diisononyl phthalate co-treated with Dibutyl Phthalate co-treated with diisobutyl phthalate co-treated with butylbenzyl phthalate] results in increased expression of FGF9 mRNA (PMID 40323316)
- [diethyl phthalate co-treated with Diethylhexyl Phthalate co-treated with diisononyl phthalate co-treated with Dibutyl Phthalate co-treated with diisobutyl phthalate co-treated with butylbenzyl phthalate] affects the expression of FGFR2 mRNA (PMID 39150890)
- [diethyl phthalate co-treated with Diethylhexyl Phthalate co-treated with diisononyl phthalate co-treated with Dibutyl Phthalate co-treated with diisobutyl phthalate co-treated with butylbenzyl phthalate] affects the expression of FHL2 mRNA (PMID 39150890)
- [diethyl phthalate co-treated with Diethylhexyl Phthalate co-treated with diisononyl phthalate co-treated with Dibutyl Phthalate co-treated with diisobutyl phthalate co-treated with butylbenzyl phthalate] affects the expression of FLCN mRNA (PMID 39150890)
- [diethyl phthalate co-treated with Diethylhexyl Phthalate co-treated with diisononyl phthalate co-treated with Dibutyl Phthalate co-treated with diisobutyl phthalate co-treated with butylbenzyl phthalate] affects the expression of FOSB mRNA (PMID 39150890)
- [Diethylhexyl Phthalate co-treated with diethyl phthalate co-treated with Dibutyl Phthalate co-treated with butylbenzyl phthalate co-treated with diisononyl phthalate co-treated with diisobutyl phthalate] results in decreased expression of FSHB protein (PMID 34597818)
- [diethyl phthalate co-treated with Diethylhexyl Phthalate co-treated with Dibutyl Phthalate co-treated with diisononyl phthalate co-treated with diisobutyl phthalate co-treated with butylbenzyl phthalate] results in decreased expression of FSHR mRNA (PMID 28013214)
- [diethyl phthalate co-treated with Diethylhexyl Phthalate co-treated with diisononyl phthalate co-treated with Dibutyl Phthalate co-treated with diisobutyl phthalate co-treated with butylbenzyl phthalate] affects the expression of FZD2 mRNA (PMID 39150890)
- [diethyl phthalate co-treated with Diethylhexyl Phthalate co-treated with diisononyl phthalate co-treated with Dibutyl Phthalate co-treated with diisobutyl phthalate co-treated with butylbenzyl phthalate] affects the expression of FZD8 mRNA (PMID 39150890)
- [diethyl phthalate co-treated with Diethylhexyl Phthalate co-treated with diisononyl phthalate co-treated with Dibutyl Phthalate co-treated with diisobutyl phthalate co-treated with butylbenzyl phthalate] affects the expression of GADD45A mRNA (PMID 39150890)
- [diethyl phthalate co-treated with Diethylhexyl Phthalate co-treated with diisononyl phthalate co-treated with Dibutyl Phthalate co-treated with diisobutyl phthalate co-treated with butylbenzyl phthalate] affects the expression of GALNT4 mRNA (PMID 39150890)
- [diethyl phthalate co-treated with Diethylhexyl Phthalate co-treated with diisononyl phthalate co-treated with Dibutyl Phthalate co-treated with diisobutyl phthalate co-treated with butylbenzyl phthalate] affects the expression of GANAB mRNA (PMID 39150890)
- [bisphenol A co-treated with Diethylhexyl Phthalate co-treated with diethyl phthalate co-treated with diisononyl phthalate co-treated with di-n-octyl phthalate co-treated with Dibutyl Phthalate co-treated with butylbenzyl phthalate co-treated with diisodecyl phthalate] results in decreased expression of GATA4 mRNA (PMID 37364641)
- [diethyl phthalate co-treated with Diethylhexyl Phthalate co-treated with diisononyl phthalate co-treated with Dibutyl Phthalate co-treated with diisobutyl phthalate co-treated with butylbenzyl phthalate] affects the expression of GATA4 mRNA (PMID 39150890)
- [bisphenol A co-treated with Diethylhexyl Phthalate co-treated with diethyl phthalate co-treated with diisononyl phthalate co-treated with di-n-octyl phthalate co-treated with Dibutyl Phthalate co-treated with butylbenzyl phthalate co-treated with diisodecyl phthalate] results in decreased expression of GCLC mRNA (PMID 37364641)
- [diethyl phthalate co-treated with Diethylhexyl Phthalate co-treated with diisononyl phthalate co-treated with Dibutyl Phthalate co-treated with diisobutyl phthalate co-treated with butylbenzyl phthalate] affects the expression of GDF15 mRNA (PMID 39150890)
- [bisphenol A co-treated with Diethylhexyl Phthalate co-treated with Dibutyl Phthalate co-treated with butylbenzyl phthalate co-treated with diethyl phthalate co-treated with di-n-octyl phthalate co-treated with diisodecyl phthalate co-treated with diisononyl phthalate] results in increased expression of GGT1 protein (PMID 35739755)
- [diethyl phthalate co-treated with Diethylhexyl Phthalate co-treated with diisononyl phthalate co-treated with Dibutyl Phthalate co-treated with diisobutyl phthalate co-treated with butylbenzyl phthalate] results in increased expression of GJA1 mRNA (PMID 40323316)
- [bisphenol A co-treated with Diethylhexyl Phthalate co-treated with Dibutyl Phthalate co-treated with butylbenzyl phthalate co-treated with diethyl phthalate co-treated with di-n-octyl phthalate co-treated with diisodecyl phthalate co-treated with diisononyl phthalate] results in increased expression of GK mRNA (PMID 35739755)
- [diethyl phthalate co-treated with Diethylhexyl Phthalate co-treated with diisononyl phthalate co-treated with Dibutyl Phthalate co-treated with diisobutyl phthalate co-treated with butylbenzyl phthalate] affects the expression of GLIPR2 mRNA (PMID 39150890)
- [diethyl phthalate co-treated with Diethylhexyl Phthalate co-treated with diisononyl phthalate co-treated with Dibutyl Phthalate co-treated with diisobutyl phthalate co-treated with butylbenzyl phthalate] affects the expression of GLS mRNA (PMID 39150890)
- [bisphenol A co-treated with Diethylhexyl Phthalate co-treated with diethyl phthalate co-treated with diisononyl phthalate co-treated with di-n-octyl phthalate co-treated with Dibutyl Phthalate co-treated with butylbenzyl phthalate co-treated with diisodecyl phthalate] results in decreased expression of GLS2 mRNA (PMID 37364641)
- [diethyl phthalate co-treated with Diethylhexyl Phthalate co-treated with diisononyl phthalate co-treated with Dibutyl Phthalate co-treated with diisobutyl phthalate co-treated with butylbenzyl phthalate] affects the expression of GMEB1 mRNA (PMID 39150890)
- [bisphenol A co-treated with Diethylhexyl Phthalate co-treated with Dibutyl Phthalate co-treated with butylbenzyl phthalate co-treated with diethyl phthalate co-treated with di-n-octyl phthalate co-treated with diisodecyl phthalate co-treated with diisononyl phthalate] results in increased expression of GOT1 protein (PMID 35739755)
- [diethyl phthalate co-treated with Diethylhexyl Phthalate co-treated with diisononyl phthalate co-treated with Dibutyl Phthalate co-treated with diisobutyl phthalate co-treated with butylbenzyl phthalate] affects the expression of GPCPD1 mRNA (PMID 39150890)
- [diethyl phthalate co-treated with Diethylhexyl Phthalate co-treated with diisononyl phthalate co-treated with Dibutyl Phthalate co-treated with diisobutyl phthalate co-treated with butylbenzyl phthalate] affects the expression of GPD1 mRNA (PMID 39150890)
- [bisphenol A co-treated with Diethylhexyl Phthalate co-treated with Dibutyl Phthalate co-treated with butylbenzyl phthalate co-treated with diethyl phthalate co-treated with di-n-octyl phthalate co-treated with diisodecyl phthalate co-treated with diisononyl phthalate] results in increased expression of GPER1 protein (PMID 35739755)
- [bisphenol A co-treated with Diethylhexyl Phthalate co-treated with diethyl phthalate co-treated with diisononyl phthalate co-treated with di-n-octyl phthalate co-treated with Dibutyl Phthalate co-treated with butylbenzyl phthalate co-treated with diisodecyl phthalate] results in increased expression of GPER1 mRNA (PMID 37364641)
- [bisphenol A co-treated with Diethylhexyl Phthalate co-treated with diethyl phthalate co-treated with diisononyl phthalate co-treated with di-n-octyl phthalate co-treated with Dibutyl Phthalate co-treated with butylbenzyl phthalate co-treated with diisodecyl phthalate] results in decreased expression of GPI1 mRNA (PMID 37364641)
- [diethyl phthalate co-treated with Diethylhexyl Phthalate co-treated with diisononyl phthalate co-treated with Dibutyl Phthalate co-treated with diisobutyl phthalate co-treated with butylbenzyl phthalate] affects the expression of GPR165 mRNA (PMID 39150890)
- [diethyl phthalate co-treated with Diethylhexyl Phthalate co-treated with diisononyl phthalate co-treated with Dibutyl Phthalate co-treated with diisobutyl phthalate co-treated with butylbenzyl phthalate] affects the expression of GPR3 mRNA (PMID 39150890)
- [diethyl phthalate co-treated with Diethylhexyl Phthalate co-treated with diisononyl phthalate co-treated with Dibutyl Phthalate co-treated with diisobutyl phthalate co-treated with butylbenzyl phthalate] affects the expression of GPRIN2 mRNA (PMID 39150890)
- [bisphenol A co-treated with Diethylhexyl Phthalate co-treated with Dibutyl Phthalate co-treated with butylbenzyl phthalate co-treated with diethyl phthalate co-treated with di-n-octyl phthalate co-treated with diisodecyl phthalate co-treated with diisononyl phthalate] results in increased expression of GPT protein (PMID 35739755)
- [diethyl phthalate co-treated with Dibutyl Phthalate co-treated with diisobutyl phthalate co-treated with Diethylhexyl Phthalate co-treated with butylbenzyl phthalate co-treated with diisononyl phthalate] results in increased expression of GPX1 mRNA (PMID 37021957, 39947446)
- [diethyl phthalate co-treated with Diethylhexyl Phthalate co-treated with Dibutyl Phthalate co-treated with diisononyl phthalate co-treated with diisobutyl phthalate co-treated with butylbenzyl phthalate] results in decreased expression of GPX1 mRNA (PMID 28013214)
- [diethyl phthalate co-treated with Diethylhexyl Phthalate co-treated with diisononyl phthalate co-treated with Dibutyl Phthalate co-treated with diisobutyl phthalate co-treated with butylbenzyl phthalate] affects the expression of GRAMD1B mRNA (PMID 39150890)
- [diethyl phthalate co-treated with Diethylhexyl Phthalate co-treated with diisononyl phthalate co-treated with Dibutyl Phthalate co-treated with diisobutyl phthalate co-treated with butylbenzyl phthalate] affects the expression of GREM2 mRNA (PMID 39150890)
- [diethyl phthalate co-treated with Dibutyl Phthalate co-treated with diisobutyl phthalate co-treated with Diethylhexyl Phthalate co-treated with butylbenzyl phthalate co-treated with diisononyl phthalate] results in decreased expression of GSR mRNA (PMID 39947446)
- [diethyl phthalate co-treated with Diethylhexyl Phthalate co-treated with Dibutyl Phthalate co-treated with diisononyl phthalate co-treated with diisobutyl phthalate co-treated with butylbenzyl phthalate] results in decreased expression of GSR mRNA (PMID 28013214)
- [diethyl phthalate co-treated with Diethylhexyl Phthalate co-treated with diisononyl phthalate co-treated with Dibutyl Phthalate co-treated with diisobutyl phthalate co-treated with butylbenzyl phthalate] affects the expression of GSTA3 mRNA (PMID 39150890)
- [diethyl phthalate co-treated with Diethylhexyl Phthalate co-treated with diisononyl phthalate co-treated with Dibutyl Phthalate co-treated with diisobutyl phthalate co-treated with butylbenzyl phthalate] affects the expression of H3F3B mRNA (PMID 39150890)
- [diethyl phthalate co-treated with Diethylhexyl Phthalate co-treated with diisononyl phthalate co-treated with Dibutyl Phthalate co-treated with diisobutyl phthalate co-treated with butylbenzyl phthalate] affects the expression of HADHA mRNA (PMID 39150890)
- [diethyl phthalate co-treated with Diethylhexyl Phthalate co-treated with diisononyl phthalate co-treated with Dibutyl Phthalate co-treated with diisobutyl phthalate co-treated with butylbenzyl phthalate] affects the expression of HADHB mRNA (PMID 39150890)
- [diethyl phthalate co-treated with Diethylhexyl Phthalate co-treated with diisononyl phthalate co-treated with Dibutyl Phthalate co-treated with diisobutyl phthalate co-treated with butylbenzyl phthalate] affects the expression of HAS2 mRNA (PMID 39150890)
- [diethyl phthalate co-treated with Diethylhexyl Phthalate co-treated with diisononyl phthalate co-treated with Dibutyl Phthalate co-treated with diisobutyl phthalate co-treated with butylbenzyl phthalate] affects the expression of HCK mRNA (PMID 39150890)
- [bisphenol A co-treated with Diethylhexyl Phthalate co-treated with diethyl phthalate co-treated with diisononyl phthalate co-treated with di-n-octyl phthalate co-treated with Dibutyl Phthalate co-treated with butylbenzyl phthalate co-treated with diisodecyl phthalate] results in decreased expression of HK1 mRNA (PMID 37364641)
- [diethyl phthalate co-treated with Diethylhexyl Phthalate co-treated with diisononyl phthalate co-treated with Dibutyl Phthalate co-treated with diisobutyl phthalate co-treated with butylbenzyl phthalate] affects the expression of HMGB2 mRNA (PMID 39150890)
- [bisphenol A co-treated with Diethylhexyl Phthalate co-treated with Dibutyl Phthalate co-treated with butylbenzyl phthalate co-treated with diethyl phthalate co-treated with di-n-octyl phthalate co-treated with diisodecyl phthalate co-treated with diisononyl phthalate] results in increased expression of HMGCR mRNA (PMID 35739755)
- [diethyl phthalate co-treated with Diethylhexyl Phthalate co-treated with diisononyl phthalate co-treated with Dibutyl Phthalate co-treated with diisobutyl phthalate co-treated with butylbenzyl phthalate] affects the expression of HMGCS1 mRNA (PMID 39150890)
- [bisphenol A co-treated with Diethylhexyl Phthalate co-treated with diethyl phthalate co-treated with diisononyl phthalate co-treated with di-n-octyl phthalate co-treated with Dibutyl Phthalate co-treated with butylbenzyl phthalate co-treated with diisodecyl phthalate] results in decreased expression of HMOX1 mRNA (PMID 37364641)
- [diethyl phthalate co-treated with Diethylhexyl Phthalate co-treated with diisononyl phthalate co-treated with Dibutyl Phthalate co-treated with diisobutyl phthalate co-treated with butylbenzyl phthalate] results in increased expression of HP mRNA (PMID 39150890)
- [diethyl phthalate co-treated with Diethylhexyl Phthalate co-treated with diisononyl phthalate co-treated with Dibutyl Phthalate co-treated with diisobutyl phthalate co-treated with butylbenzyl phthalate] results in decreased expression of HSD17B11 mRNA (PMID 39150890)
- [diethyl phthalate co-treated with Diethylhexyl Phthalate co-treated with Dibutyl Phthalate co-treated with diisononyl phthalate co-treated with diisobutyl phthalate co-treated with butylbenzyl phthalate] results in decreased expression of HSD3B1 mRNA (PMID 28013214)
- [diethyl phthalate co-treated with Diethylhexyl Phthalate co-treated with diisononyl phthalate co-treated with Dibutyl Phthalate co-treated with diisobutyl phthalate co-treated with butylbenzyl phthalate] affects the expression of HSDL2 mRNA (PMID 39150890)
- [bisphenol A co-treated with Diethylhexyl Phthalate co-treated with diethyl phthalate co-treated with diisononyl phthalate co-treated with di-n-octyl phthalate co-treated with Dibutyl Phthalate co-treated with butylbenzyl phthalate co-treated with diisodecyl phthalate] results in increased expression of HSP90B1 mRNA (PMID 37364641)
